Organism: Erwinia tasmaniensis (strain DSM 17950 / CFBP 7177 / CIP 109463 / NCPPB 4357 / Et1/99)

Member: S-adenosylmethionine:tRNA ribosyltransferase-isomerase, gene queA (ETA_25400), UniProt B2VHQ4, EC 2.4.99.17
  7-aminomethyl-7-carbaguanosine(34) in tRNA + S-adenosyl-L-methionine = epoxyqueuosine(34) in tRNA + adenine + L-methionine + 2 H(+) [RHEA:32155]
  Location: Cytoplasm
  Evidence for the pathway: by sequence model
Member: NADPH-dependent 7-cyano-7-deazaguanine reductase, gene queF (ETA_27310), UniProt B2VFX1, EC 1.7.1.13
  7-aminomethyl-7-carbaguanine + 2 NADP(+) = 7-cyano-7-carbaguanine + 2 NADPH + 3 H(+) [RHEA:13409]
  Location: Cytoplasm
  Function: Catalyzes the NADPH-dependent reduction of 7-cyano-7-deazaguanine (preQ0) to 7-aminomethyl-7-deazaguanine (preQ1).
  Evidence for the pathway: by sequence model
Member: Queuine tRNA-ribosyltransferase, gene tgt (ETA_25390), UniProt B2VHQ1, EC 2.4.2.29
  7-aminomethyl-7-carbaguanine + guanosine(34) in tRNA = 7-aminomethyl-7-carbaguanosine(34) in tRNA + guanine [RHEA:24104]
  Cofactors: Zn(2+)
  Function: Catalyzes the base-exchange of a guanine (G) residue with the queuine precursor 7-aminomethyl-7-deazaguanine (PreQ1) at position 34 (anticodon wobble position) in tRNAs with GU(N) anticodons (tRNA-Asp, -Asn, -His and -Tyr). Catalysis occurs through a double-displacement mechanism. The nucleophile active site attacks the C1' of nucleotide 34 to detach the guanine base from the RNA, forming a covalent enzyme-RNA intermediate. The proton acceptor active site deprotonates the incoming PreQ1, allowing a nucleophilic attack on the C1' of the ribose to form the product. After dissociation, two additional enzymatic reactions on the tRNA convert PreQ1 to queuine (Q), resulting in the hypermodified nucleoside queuosine (7-(((4,5-cis-dihydroxy-2-cyclopenten-1-yl)amino)methyl)-7-deazaguanosine).
  Evidence for the pathway: by sequence model

Pathway: tRNA-queuosine biosynthesis (trna modification) in Erwinia tasmaniensis (strain DSM 17950 / CFBP 7177 / CIP 109463 / NCPPB 4357 / Et1/99).
